Reaction: H(+) (MNXM1) [side 1] + ADP (MNXM40333) [side 1] + L-xylose (MNXM734858) [side 1] + phosphate (MNXM9) [side 1] = ATP (MNXM3) [side 1] + L-xylose (MNXM734858) [side 2] + H2O (WATER) [side 1]
Mass and charge balanced. Transport between compartments.
Compounds:
- H(+) (MNXM1; mnx:PROTON), H, charge 1, SMILES [H+]
- ADP (MNXM40333; chebi:456216), C10H12N5O10P2, charge -3, SMILES NC1=NC=NC2=C1N=CN2[C@@H]1O[C@H](COP(=O)([O-])OP(=O)([O-])[O-])[C@@H](O)[C@H]1O
- L-xylose (MNXM734858; chebi:17979), C5H10O5, charge 0, SMILES O=C[C@@H](O)[C@H](O)[C@@H](O)CO
- phosphate (MNXM9; chebi:43474), HO4P, charge -2, SMILES [H]OP(=O)([O-])[O-]
- ATP (MNXM3; chebi:30616), C10H12N5O13P3, charge -4, SMILES NC1=NC=NC2=C1N=CN2[C@@H]1O[C@H](COP(=O)([O-])OP(=O)([O-])OP(=O)([O-])[O-])[C@@H](O)[C@H]1O
- H2O (WATER; mnx:WATER), H2O, charge 0, SMILES [H]O[H]

The same reaction in each source database:
- ModelSEED: H2O [inside] + ATP [inside] + C11476 [outside] = ADP [inside] + Phosphate [inside] + H+ [inside] + C11476 [inside]

Names: monosaccharide-transporting ATPase; 3.6.3.17-RXN.ce.metaexp.L-XYLOSE_L-XYLOSE; ATP phosphohydrolase (monosaccharide-importing)
EC numbers: 3.6.3.17 (Transferred entry: 7.5.2.8)
Source identifiers: ModelSEED rxn18466
MetaNetX MNXR174786
